EC 1.4.7.1: glutamate synthase (ferredoxin) (BRENDA) (part 3 of 3)
Reaction: 2 L-glutamate + 2 oxidized ferredoxin

Protein in Hydrogenobacter thermophilus TK-6 / IAM 12695: gltS (A1IJT7) [Kameya 2007]
Substrates and products in Hydrogenobacter thermophilus TK-6 / IAM 12695: L-glutamine + 2-oxoglutarate + reduced bacterial ferredoxin 1 -> L-glutamate + oxidized bacterial ferredoxin 1 [Kameya 2007]; L-glutamine + 2-oxoglutarate + reduced bacterial ferredoxin 2 -> L-glutamate + oxidized bacterial ferredoxin 2 [Kameya 2007]; L-glutamine + 2-oxoglutarate + reduced methylviologen -> L-glutamate + oxidized methylviologen [Kameya 2007]; does not react with plant ferredoxin 3 [Kameya 2007]

Protein in Pinus sylvestris: studied in [Garcia-Gutierrez 1995]
Source tissue in Pinus sylvestris: cotyledon [Garcia-Gutierrez 1995]; stem [Garcia-Gutierrez 1995]
Cloning in Pinus sylvestris: cDNA insert coding for 550 C-terminal amino acids, expression in Escherichia coli [Garcia-Gutierrez 1995]

Protein in Mesembryanthemum crystallinum: studied in [Popova 2002]
Natural substrates and products in Mesembryanthemum crystallinum: key enzyme of N-assimilation and biosynthesis of amino acids, decreases in leaves in response to salt stress [Popova 2002]
Source tissue in Mesembryanthemum crystallinum: leaf (activity decreases in response to salt stress) [Popova 2002]
Names used in Mesembryanthemum crystallinum: ferredoxin-dependent glutamate synthase [Popova 2002]

Protein in Abies pinsapo / Larix decidua / Pinus pinea: studied in [Garcia-Gutierrez 1995]
Source tissue in Abies pinsapo / Larix decidua / Pinus pinea: cotyledon [Garcia-Gutierrez 1995]; stem [Garcia-Gutierrez 1995]

Protein in Pinus halepensis: studied in [Garcia-Gutierrez 1995]
Source tissue in Pinus halepensis: cotyledon (more abundant than in stems, barely detectable in roots) [Garcia-Gutierrez 1995]; stem [Garcia-Gutierrez 1995]

Protein in Haloferax mediterranei ATCC 33500: C0MP41 [Pire 2013]
Natural substrates and products in Haloferax mediterranei ATCC 33500: 2 L-glutamate + 2 oxidized ferredoxin -> L-glutamine + 2-oxoglutarate + 2 reduced ferredoxin + 2 H+ (overall reaction. The enzyme is involved in the ammonium assimilation pathway which enables Haloferax mediterranei to thrive in media with low ammonium concentration or containing just nitrate as single nitrogen source) [Pire 2013]
Substrates and products in Haloferax mediterranei ATCC 33500: L-glutamine + 2-oxoglutarate + 2 reduced ferredoxin + 2 H+ -> 2 L-glutamate + 2 oxidized ferredoxin (no activity is detected in presence of either 5 mM NADH or 0.5 mM NADPH. Methyl viologen at 20 mM and 0.004 mM ferredoxin I are also tested under the same conditions: activity with 0.004 mM ferredoxin I as reducing agent is approximately 3fold higher than that measured with 20 mM methyl viologen. For the other ferrodoxin isoform found in Haloferax mediterranei, ferrodoxin II, the activity is approximately 8fold lower than that for ferredoxin I) [Pire 2013]

Natural substrates and products in Chlamydomonas reinhardtii CCAP 11/32A: L-glutamine + 2-oxoglutarate + reduced ferredoxin -> L-glutamate + oxidized ferredoxin [Cullimore 1981]
Substrates and products in Chlamydomonas reinhardtii CCAP 11/32A: L-glutamine + 2-oxoglutarate + reduced methylviologen -> L-glutamate + oxidized methylviologen (artificial elctron donor) [Cullimore 1981]

Protein in Solanum tuberosum: studied in [Teixeira 2009]
Organism in Solanum tuberosum: cv Desiree [Teixeira 2009]

References:
[Cullimore 1981] Cullimore, J.V.; Sims, A.P. Occurrence of two forms of glutamate synthase in Chlamydomonas reinhardii (1981), Phytochemistry, 20, 597-600.
[Garcia-Gutierrez 1995] Garcia-Gutierrez, A.; Canton, F.R.; Gallardo, F.; Sanchez-Jimenez, F.; Canovas, F.M. Expression of ferredoxin-dependent glutamate synthase in dark-grown pine seedlings (1995), Plant Mol. Biol., 27, 115-128.
[Popova 2002] Popova, O.V.; Ismailov, S.F.; Popova, T.N.; Dietz, K.J.; Golldack, D. Salt-induced expression of NADP-dependent isocitrate dehydrogenase and ferredoxin-dependent glutamate synthase in Mesembryanthemum crystallinum (2002), Planta, 215, 906-913.
[Kameya 2007] Kameya, M.; Ikeda, T.; Nakamura, M.; Arai, H.; Ishii, M.; Igarashi, Y. A novel ferredoxin-dependent glutamate synthase from the hydrogen-oxidizing chemoautotrophic bacterium, Hydrogenobacter thermophilus TK-6 (2007), J. Bacteriol., 189, 2805-2812.
[Teixeira 2009] Teixeira, J.; Fidalgo, F. Salt stress affects glutamine synthetase activity and mRNA accumulation on potato plants in an organ-dependent manner (2009), Plant Physiol. Biochem., 47, 807-813.
[Pire 2013] Pire, C.; Martínez-Espinosa, R.M.; Perez-Pomares, F.; Esclapez, J.; Bonete, M.J. Ferredoxin-dependent glutamate synthase: involvement in ammonium assimilation in Haloferax mediterranei (2013), Extremophiles, 18, 147-159.